Target: ZBTB17
Organism: Homo sapiens
Identifier: Q13105
Protein name: Zinc finger and BTB domain-containing protein 17

Regulation collected from pathway and interaction resources:
- MYC (Myc proto-oncogene protein) inhibits ZBTB17 [BioGRID, HINT, HPRD, InnateDB, IntAct, KEGG, Lit-BM-17, SPIKE, Wang; PMID 29137325, 11283613, 16352593, 18923429, 26766587, 27859590, 9312026, 17418410, 19786833, 20426839, 17145710, 20697356]
- BCL6 (B-cell lymphoma 6 protein) inhibits ZBTB17 [HINT, SPIKE; PMID 16142238, 21804610, 17828269]
- HUWE1 (E3 ubiquitin-protein ligase HUWE1) inhibits ZBTB17 [HINT, SIGNOR; PMID 16269333, 26212014, 34186024]
- HCFC1 (Host cell factor 1) inhibits ZBTB17 [HPRD, Lit-BM-17, SIGNOR, SPIKE, Wang; PMID 12244100, 17145710]
- Signalling regulators without a cited paper, each inhibits ZBTB17: MAX+MYC [KEGG-MEDICUS]
- AR (Androgen receptor) regulates transcription of ZBTB17 [HTRIdb; PMID 20610535]
- FOXP3 (Forkhead box protein P3) regulates transcription of ZBTB17 [HTRIdb; PMID 20554955]
- SMARCA4 (SWI/SNF-related matrix-associated actin-dependent regulator of chromatin subfamily A member 4) regulates transcription of ZBTB17 [PAZAR; PMID 19505939]
- Binding partners, no direction known: DNMT3A [HPRD, Wang; PMID 15616584]; EP300 [HPRD, SPIKE; PMID 12840021, 17145710]; ESR1 [DIP, HPRD; PMID 11117529]; ESR2 [DIP, HPRD; PMID 11117529]; IRF8 [HPRD, InnateDB, Wang; PMID 12904288]; MYCN [HINT, IntAct; PMID 21123453, 26766587]; PGR [DIP, HPRD; PMID 11117529]; SP1 [KEGG, Wang]; TMPRSS11A [HPRD, Lit-BM-17; PMID 15095404]; TOPBP1 [HINT, HPRD, Lit-BM-17; PMID 12408820, 18923429, 17006541]; ZBTB17 [BioGRID, HINT; PMID 17880999, 20493880, 34186024]

Intercellular roles and location: intracellular
NetPath pathways: Tumor necrosis factor (TNF) alpha